Curated chemical-gene interactions, Comparative Toxicogenomics Database
Organism: Rattus norvegicus

The compound results in decreased expression of mRNA:
- Ank3, Gabra3, Gabra4, Lepr, Map1a, Msn, Myh3 (PMID 19915844)

The compound results in increased activity of protein:
- Akt1 (PMID 18379782)

Interactions in context:
- the compound inhibits the reaction [Doxorubicin results in decreased expression of ATP2A2 mRNA] (PMID 19915844)
- the compound inhibits the reaction [Doxorubicin results in increased expression of CCL2 mRNA] (PMID 19915844)
- the compound inhibits the reaction [Doxorubicin results in increased expression of CCL20 mRNA] (PMID 19915844)
- the compound inhibits the reaction [Doxorubicin results in increased expression of CD14 mRNA] (PMID 19915844)
- the compound inhibits the reaction [Doxorubicin results in increased expression of H2AX protein] (PMID 17875725)
- the compound inhibits the reaction [Etoposide results in increased expression of H2AX protein] (PMID 17875725)
- the compound inhibits the reaction [Doxorubicin results in increased expression of JPH2 mRNA] (PMID 19915844)
- the compound inhibits the reaction [Doxorubicin results in increased expression of KLHL41 mRNA] (PMID 19915844)
- the compound inhibits the reaction [Doxorubicin results in increased expression of LYVE1 mRNA] (PMID 19915844)
- [Doxorubicin co-treated with the compound] results in increased phosphorylation of MAPK1 protein (PMID 16213474)
- the compound inhibits the reaction [Doxorubicin results in increased phosphorylation of MAPK14 protein] (PMID 16213474)
- [Doxorubicin co-treated with the compound] results in increased phosphorylation of MAPK3 protein (PMID 16213474)
- the compound inhibits the reaction [Doxorubicin results in increased expression of MMP2 mRNA] (PMID 16213474, 19915844)
- the compound inhibits the reaction [Doxorubicin results in increased expression of MMP9 mRNA] (PMID 16213474)
- the compound inhibits the reaction [Doxorubicin results in increased expression of MYL1 mRNA] (PMID 19915844)
- the compound inhibits the reaction [Doxorubicin results in increased expression of NOL3 mRNA] (PMID 19915844)
- the compound inhibits the reaction [Doxorubicin results in increased expression of NOX1 mRNA] (PMID 16213474)
- the compound inhibits the reaction [Doxorubicin results in increased expression of OLR1 mRNA] (PMID 16055083)
- the compound inhibits the reaction [Doxorubicin results in increased expression of OLR1 protein] (PMID 16055083)
- the compound inhibits the reaction [Hydrogen Peroxide results in increased expression of OLR1 mRNA] (PMID 16055083)
- the compound inhibits the reaction [Hydrogen Peroxide results in increased expression of OLR1 protein] (PMID 16055083)
- the compound inhibits the reaction [Doxorubicin results in increased expression of PFKP mRNA] (PMID 19915844)
- the compound inhibits the reaction [Doxorubicin results in increased expression of POSTN mRNA] (PMID 19915844)
- the compound inhibits the reaction [Doxorubicin results in increased expression of PPP1R12A mRNA] (PMID 19915844)
- the compound inhibits the reaction [Doxorubicin results in increased expression of PPP1R2 mRNA] (PMID 19915844)
- the compound inhibits the reaction [Doxorubicin results in increased expression of PPP2CA mRNA] (PMID 19915844)
- the compound inhibits the reaction [Daunorubicin results in decreased expression of RYR2 mRNA] (PMID 10960060)
- the compound inhibits the reaction [Doxorubicin results in increased expression of SCN1A mRNA] (PMID 19915844)
- the compound inhibits the reaction [Doxorubicin results in increased expression of TIMP1 mRNA] (PMID 19915844)
- Bortezomib inhibits the reaction [the compound results in increased degradation of and results in decreased expression of TOP2B protein] (PMID 17875725)
- the compound results in increased degradation of and results in decreased expression of TOP2B protein (PMID 17875725)

Effects on cell and tissue processes:
- the compound inhibits the reaction [Doxorubicin results in increased apoptotic process], in Myocytes, Cardiac (PMID 12920203)
- the compound analog inhibits the reaction [adenosine diphosphate-ferric chelate results in increased membrane lipid catabolic process], in Microsomes, Liver (PMID 1966787)
- the compound analog inhibits the reaction [doxorubicin-iron complex results in increased membrane lipid catabolic process] (PMID 1966787)
- the compound results in decreased response to oxidative stress, in Heart (PMID 17119874)

Compound: Razoxane (MeSH D011929)
